MNXR188575: Alcohol Acetyltransferase 2 methylbutanol

Reaction: acetyl-CoA + 2-methylbutan-1-ol = 2-methylbutyl acetate + CoA
Mass and charge balanced.
Compounds:
- acetyl-CoA (MNXM1104266; chebi:57288), C23H34N7O17P3S, charge -4, SMILES CC(=O)SCCNC(=O)CCNC(=O)[C@H](O)C(C)(C)COP(=O)([O-])OP(=O)([O-])OC[C@H]1O[C@@H](N2C=NC3=C2N=CN=C3N)[C@H](O)[C@@H]1OP(=O)([O-])[O-]
- 2-methylbutan-1-ol (MNXM5476; chebi:48945), C5H12O, charge 0, SMILES CCC(C)CO
- 2-methylbutyl acetate (MNXM35277; chebi:50585), C7H14O2, charge 0, SMILES CCC(C)COC(C)=O
- CoA (MNXM727276; chebi:57287), C21H32N7O16P3S, charge -4, SMILES CC(C)(COP(=O)([O-])OP(=O)([O-])OC[C@H]1O[C@@H](N2C=NC3=C2N=CN=C3N)[C@H](O)[C@@H]1OP(=O)([O-])[O-])[C@@H](O)C(=O)NCCC(=O)NCCS

The same reaction in each source database:
- BiGG OHACT3 (Alcohol Acetyltransferase 2 methylbutanol): Coenzyme A + 2 methylbutyl acetate C7H14O2 = Acetyl-CoA + 2 methyl 1 butanol C5H12O
- Rhea 65456: 2-methylbutan-1-ol + acetyl-CoA = 2-methylbutyl acetate + CoA
- ModelSEED rxn13369 (Alcohol Acetyltransferase (2-methylbutanol); OHACT3): Acetyl-CoA + 2-methyl-1-butanol = CoA + 2-methylbutyl acetate
